Reaction: Malonyl-[acyl-carrier protein] + Decanoyl-[acp] <-> CO2 + Holo-[acyl-carrier protein] + 3-Oxododecanoyl-[acp] (SABIO-RK)

Homo sapiens: beta-ketoacyl-acyl-carrier-protein synthase I (EC 2.3.1.41), OXSM (Q9NWU1). Source: Cloning, expression, and characterization of the human mitochondrial beta-ketoacyl synthase. Complementation of the yeast CEM1 knock-out strain (PMID 15668256).
  Malonyl-[acyl-carrier protein] + Decanoyl-[acp] => Holo-[acyl-carrier protein] + CO2 + 3-Oxododecanoyl-[acp]; rate law Michaelis-Menten; recombinant; pH 6.8, 37 °C; Km(Decanoyl-[acp]) 1.8e-06 ± 4e-08 M, Vmax 6.067e-06 ± 5e-09 mol s^-1 g^-1, concentration(Decanoyl-[acp]) 1e-06 to 3e-05 M, concentration(unknown compound) 2.7e-08 M, kcat/Km(Decanoyl-[acp]) 0.153 M^-1 s^-1